Exogenous Ceramide Serves as a Precursor to Endogenous Ceramide Synthesis and as a Modulator of Keratinocyte Differentiation
Exogenous Ceramide Serves as a Precursor to Endogenous Ceramide Synthesis and as a Modulator of Keratinocyte Differentiation. Kyong-Oh Shin, et al. Cells. 2022 Jun;11(11):1742. PMC9179460, F1

Cer synthetic pathway and fates of exogenous NDS and NP. (A) Ceramide synthetic pathway, (B) Fates of NDS and NP. Abbreviations for nomenclature of Cer species are according to [,,] with some modifications. Non-hydroxy acyl sphingosine (NS); Non-hydroxy acyl 4-hydroxydihydrosphingosine (NP); Non-hydroxy acyl dihydrosphingosine (NDS); Non-hydroxy acyl 6-hydroxydsphingosine (NH); Non-hydroxy acyl 4,14-sphingadiene (NSD); 2-hydroxy acyl sphingosine (AS); 2-hydroxy acyl 4-hydroxydihydrosphingosine (AP); 2-hydroxy acyl dihydrosphingosine (ADS); 2-hydroxy acyl 6-hydroxy sphingosine (AH); 2-hydroxy acyl 4,14-sphingadiene (ASD); ß-hydroxy acyl sphingosine (BS); ω-hydroxy-N-non-hydroxy acyl sphingosine (OS); ω-hydroxy-N-non-hydroxy acyl 4-hydroxydihydrosphingosine (OP); ω-hydroxy-N-non-hydroxy acyl dihydrosphingosine (ODS), ω-hydroxy-N-non-hydroxy acyl 6-hydroxydsphingosine (OH); ω-hydroxy-N-non-hydroxy acyl 4,14-sphingadiene (OSD); ω-O-acyl-N-non-hydroxy acyl sphingosine (EOS); ω-O-acyl-N-non-hydroxy acyl 4-hydroxydihydrosphingosine (EOP); ω-O-acyl-N-non-hydroxy acyl dihydrosphingosine (EODS), ω-O-acyl-N-non-hydroxy acyl 6-hydroxydsphingosine (EOH); ω-O-acyl-N-non-hydroxy acyl 4,14-sphingadiene (EOSD). Cer species confirmed in current study are in blue. Cer in black letters is not analyzed.
